Organism: Mammalia
Source: CORUM 5.0

Subunits:
Ncoa2
SNW1
VDR

Complex: Ncoa2-SNW1-VDR complex